Pathway figure: Model of GA2oxA9-mediated modulation of plant height
Paper: The Long and the Short of It: GA 2-oxidaseA9 Regulates Plant Height in Wheat. Maria Grazia Annunziata. Plant Physiol. 2018 May;177(1):3-4. PMC5933127, F1
Candidate Homo sapiens genes, from OCR of the figure and alias matching: GNAL, GNAO1, GNAQ, GNAI1, GNAI2, GNAI3, GNAS, GNAT3, GNA14, GNAZ, GNAT2, GNA15, GNAT1, GNA11

Caption: Model of GA2oxA9-mediated modulation of plant height. GA2oxA9 stimulates the conversion of GA12 to inactive GA110 and of GA53 to GA97. Reduced flux through the GA biosynthetic pathway lowers bioactive GA1 content, resulting in semidwarfism. Mutations in GA2oxA9 impair competing GA12 and GA53 metabolism and restore flux through the GA biosynthetic pathway, GA1 content, and plant height. (Figure from , figure 7.)
